MNXR194287: reaction in the MetaNetX namespace

Reaction: holo-[ACP] + acetyl-CoA + 8 AH2 + 7 malonyl-CoA + 2 S-adenosyl-L-methionine + ATP + L-tyrosine = 2 S-adenosyl-L-homocysteine + N-[(4E,6E,10S,12Z,14E)-6,10-dimethyl-3-oxohexadeca-4,6,12,14-tetraenoyl]-L-tyrosyl-[ACP] + diphosphate + 7 CO2 + 8 A + 8 CoA + AMP + 6 H2O
Not balanced or not checked.

The same reaction in each source database:
- Rhea 64544: L-tyrosine + holo-[ACP] + 7 malonyl-CoA + acetyl-CoA + 8 AH2 + 2 S-adenosyl-L-methionine + ATP + 4 H(+) = N-[(4E,6E,10S,12Z,14E)-6,10-dimethyl-3-oxohexadeca-4,6,12,14-tetraenoyl]-L-tyrosyl-[ACP] + 8 A + AMP + 2 S-adenosyl-L-homocysteine + 7 CO2 + diphosphate + 8 CoA + 6 H2O
